# HutC regulon

Organism: Polaromonas sp. JS666
Source: RegPrecise 3
Regulator type: Transcription factor
Regulation mode: repressor
Size: 27 genes in 6 operons
Method: comparative genomics reconstruction; positions are relative to the first gene's start codon

Regulated operons:
- hisX-hisY-hisZ-hutC. Sites: ATACCTGTATAGACAGCGCA at -231 (score 4.7); TTACCTGTATATACAGGTTG at -109 (score 5.4). Genes: hisX (Bpro_1047): Putative histidine ABC transporter, periplasmic substrate-binding protein; hisY (Bpro_1046): Putative histidine ABC transporter, permease protein; hisZ (Bpro_1045): Putative histidine ABC transporter, ATP-binding protein; hutC (Bpro_1044): Histidine utilization repressor, GntR family.
- hutH-hutU-COG1414-COG834 (HisJ)-COG765 (HisM)-COG1126 (GlnQ)-COG5285-hutD-hutI-hutF. Site: CAACTTGTATATACAGGACT at -25 (score 5.6). Genes: hutH (Bpro_1043): Histidine ammonia-lyase (EC 4.3.1.3); hutU (Bpro_1042): Urocanate hydratase (EC 4.2.1.49); COG1414 (Bpro_1041): Transcriptional regulator, IclR family; COG834 (HisJ) (Bpro_1040): ABC amino acid transporter, periplasmic binding protein; COG765 (HisM) (Bpro_1039): ABC amino acid transporter, permease component; COG1126 (GlnQ) (Bpro_1038): ABC amino acid transporter, ATPase component; COG5285 (Bpro_1037): Phytanoyl-CoA dioxygenase; hutD (Bpro_1036): Conserved hypothetical protein related to histidine degradation; hutI (Bpro_1035): Imidazolonepropionase (EC 3.5.2.7); hutF (Bpro_1034): Formiminoglutamic iminohydrolase (EC 3.5.3.13).
- hutU-COG2423-COG3221 (PhnD)-COG3181-hutH. Site: CAAGTTGTATAGACAACTAC at -99 (score 5.7). Genes: hutU (Bpro_1164): Urocanate hydratase (EC 4.2.1.49); COG2423 (Bpro_1163): Predicted ornithine cyclodeaminase, mu-crystallin homolog (EC 4.3.1.12); COG3221 (PhnD) (Bpro_1162): ABC phosphate/phosphonate transporter, periplasmic binding component; COG3181 (Bpro_1161): Uncharacterized conserved putative exported protein; hutH (Bpro_1160): Histidine ammonia-lyase (EC 4.3.1.3).
- hutC-hutG. Site: GTAGTTGTCTATACAACTTG at -98 (score 5.7). Genes: hutC (Bpro_1165): Histidine utilization repressor, GntR family; hutG (Bpro_1166): N-formylglutamate deformylase (EC 3.5.1.68).
- COG2855. Site: CAACTTGTATATACAAGCGA at -120 (score 5.3). Genes: COG2855 (Bpro_1159): Predicted membrane protein.
- COG1732 (OpuBC)-hutH2-COG1174 (OpuBB)-COG1174 (OpuBB)-COG1125 (OpuBA). Site: TCGCTTGTATATACAAGTTG at -158 (score 5.3). Genes: COG1732 (OpuBC) (Bpro_1158): ABC proline/glycine/betaine transporter, periplasmic binding domain; hutH2 (Bpro_1157): Histidine ammonia-lyase (EC 4.3.1.3); COG1174 (OpuBB) (Bpro_1156): ABC proline/glycine/betaine transporter, permease component; COG1174 (OpuBB) (Bpro_1155): ABC proline/glycine/betaine transporter, permease component; COG1125 (OpuBA) (Bpro_1154): ABC proline/glycine/betaine transporter, ATPase component.

Biological process: Histidine utilization
Effector: cis-Urocanic acid
Regulator family: GntR/Others
Regulator locus tag: Bpro_1165, Bpro_1044
Regulog: HutC - Comamonadaceae
